MYDGF
Organism: Homo sapiens
Identifier: Q969H8
Protein name: Myeloid-derived growth factor

Regulation collected from pathway and interaction resources:
Binding partners, no direction known: BAG6 [HPRD, SPIKE; PMID 16169070, 16713569]; HPCAL1 [HuRI, IntAct; PMID 32296183]; SGTA [HuRI, IntAct; PMID 25416956, 32296183]; UBQLN4 [HPRD, SPIKE; PMID 16713569]

Intercellular roles and location: ecm, extracellular, intracellular, secreted